Compound: Pentachlorophenol
KEGG compound C02575
Also called: PCP

[Properties]
- Formula: C6HCl5O
- Exact mass: 263.8470
- Mol weight: 266.33

[Reactions]
- Pentachlorophenol + Oxygen + NADPH + H+ <=> Chloranil + Cl- + NADP+ + H2O (R03982, EC 1.14.13.50)

[Pathways]
- Chlorocyclohexane and chlorobenzene degradation (map00361)
- Metabolic pathways (map01100)
- Microbial metabolism in diverse environments (map01120)
- Chemical carcinogenesis - reactive oxygen species (map05208)

[Networks]
- CYP-mediated ROS formation (cancer) (nt06251)

[Classification]
- Endocrine disrupting compounds > Pesticides and herbicides > Others
- Pesticides > Pesticides > Insecticides > Organochlorine insecticides

[Cross-references]
- CAS: 87-86-5
- PubChem: 5570
- KNApSAcK: C00007496
- PDB-CCD: PCI[PDBj]
- NIKKAJI: J3.904G
